Type II iodothyronine deiodinase (DIO2) inhibition leading to altered amphibian metamorphosis
Adverse outcome pathway 190, AOP-Wiki. Short name: DIO2 inhib alters metamorphosis

Abstract:
This putative AOP describes the potential for an adverse outcome resulting from the inhibition of Type 2 iodothyronine deiodinase (DIO2) during amphibian metamorphosis. Initial development of this AOP is based largely on literature in which amphibian deiodinases are genetically disrupted or blocked by the deiodinase inhibitor iopanoic acid, and prediction from tissue expression patterns. Thyroid hormones (THs) are essential for normal sequential development of amphibian tissues and organs, and activities of the three deiodinases found in amphibians, as in mammals, function in a highly regulated balance. Chemical inhibition of DIO2, the molecular-initiating event (MIE), results in decreased transformation of thyroxine (T4) to the active form, 3,5,3’-triiodothyronine (T3) in peripheral tissues. Chemicals that interfere with the DIO2 catalyzing reaction of T4 to T3 have the potential to cause insufficiency of the active form that may result in altered metamorphosis. Adverse consequences of T3 insufficiency may vary based on timing of exposure and produce different effects at different developmental stages. For example, T3 insufficiency due to DIO2 inhibition in the African clawed frog, Xenopus laevis, within several days post-fertilization (pre-metamorphosis) could affect brain development, and could alter T4/T3 feedback. It has been found that DIO2 does not regulate T3 levels in serum. However, D2 inhibition in peripheral tissues through the larval phase and post-metamorphic climax may cause alterations in limb development, intestinal remodeling, gill resorption and/or tail resorption.

Events in order:
1. Molecular initiating event: Inhibition, Deiodinase 2 [molecular level]
2. Key event: Decreased, Triiodothyronine (T3) in tissues [tissue level]
3. Key event: Increased, Thyroid-stimulating hormone (TSH) [tissue level]
4. Key event: Altered, Thyroid hormone-dependent gene expression [molecular level]
5. Key event: Increased, Thyroxine (T4) in serum [organ level]
6. Adverse outcome: Altered, Amphibian metamorphosis [organ level]

Causal links:
- Inhibition, Deiodinase 2 leads to Decreased, Triiodothyronine (T3) in tissues (adjacent, evidence moderate, quantitative understanding low)
- Decreased, Triiodothyronine (T3) in tissues leads to Increased, Thyroid-stimulating hormone (TSH) (adjacent, evidence moderate, quantitative understanding low)
- Decreased, Triiodothyronine (T3) in tissues leads to Altered, Thyroid hormone-dependent gene expression (adjacent, evidence moderate, quantitative understanding low)
- Increased, Thyroid-stimulating hormone (TSH) leads to Increased, Thyroxine (T4) in serum (adjacent, evidence moderate, quantitative understanding low)
- Increased, Thyroxine (T4) in serum leads to Altered, Amphibian metamorphosis (non-adjacent, evidence moderate, quantitative understanding low)
- Increased, Thyroxine (T4) in serum leads to Altered, Thyroid hormone-dependent gene expression (non-adjacent, evidence moderate, quantitative understanding low)

Taxa (evidence): African clawed frog (moderate)
Life stages: Development (high)
Sex: Unspecific (high)

Evidence for chemical initiation (Inhibition, Deiodinase 2):
Olker et al. (2019) identified 20 DIO2-specific inhibitors using a human recombinant DIO2 enzyme (e.g., tetramethrin, elzasonan). Another typical inhibitor of DIO2 (and DIO1 and 3) is iopanoic acid (IOP), which acts as a substrate of all three DIO isoforms (Renko et al., 2015). In fact, many compounds inhibit all three DIO isoforms. Olker et al. (2019) identified 93 compounds that inhibit DIOs 1, 2 and 3.

Regulatory relevance (Altered, Amphibian metamorphosis):
Altered metamorphosis is a critical apical endpoint evaluated as part of regulatory test guideline studies (OECD, 2009, 2015; US EPA 2009, 2015). Measurable effects on metamorphic rates can be an indication of endocrine disruption, and more specifically thyroid disruption, due to the requirement of thyroid hormone for amphibians to undergo metamorphosis. Although this outcome is evaluated at the level of the individual organism, delayed or arrested metamorphosis can have implications toward population-level effects; however, significant effects on metamorphic rates are typically considered in a weight-of-evidence evaluation to determine a chemical's potential to cause thyroid disruption.

References:
Becker, K.B., Stephens, K.C., Davey, J.C., Schneider, M.J., Galton, V.A. (1997). “The Type 2 and Type 3 iodothyronine deiodinases play important roles in coordinating development in Rana catesbeiana tadpoles.” Endocrinology 138(7): 2989-2997.
Cai, L. Q., Brown, D.D. (2004). "Expression of type II iodothyronine deiodinase marks the time that a tissue responds to thyroid hormone-induced metamorphosis in Xenopus laevis." Developmental Biology 266(1): 87-95.
Galton, V.A., Schneider, M.J., Clark, A.S., St. Germain, D.L. (2009). “Life without thyroxine to 3,5,3’-triiodothyronine conversion: studies in mice devoid of the 5’-deiodinases.” Endocrinology 150(6): 2957–2963.
Huang, H., Cai, L., Remo, B. F., Brown, D. D.. (2001). "Timing of metamorphosis and the onset of the negative feedback loop between the thyroid gland and the pituitary is controlled by type II iodothyronine deiodinase in Xenopus laevis." Proc Natl Acad Sci U S A 98(13): 7348-7353.
Morvan-Dubois, G., Demeneix, B.A., Sachs, L.M. (2008). “Xenopus laevis as a model for studying thyroid hormone signaling: From development to metamorphosis.” Mol Cell Endocrinol. 293: 71-79.
Morvan-Dubois, G., Sebillot, A., Kuiper, G.G.J.M., Verhoelst, C.H.J., Darras, V.M., Visser, T.J., Demeneix, B.A. (2006). “Deiodinase activity is present in Xenopus laevis during early embryogenesis.” Endocrinolgy 147(10): 4941-4949.
Schneider MJ, Fiering SN, Pallud SE, Parlow AF, St Germain DL, GaltonVA (2001) Targeted disruption of the type 2 selenodeiodinase gene (DIO2) results in a phenotype of pituitary resistance to T4. Mol Endocrinol 15:2137–2148.